Curated chemical-gene interactions, Comparative Toxicogenomics Database
Organism: Rattus norvegicus

The compound results in increased activity of protein:
- Cs (PMID 6274165)

Interactions in context:
- [POMC protein co-treated with the compound] results in increased activity of CS protein (PMID 6274165)

Effects on cell and tissue processes:
- the compound inhibits the reaction [POMC protein results in increased brown fat cell proliferation], in Adipose Tissue, Brown (PMID 6274165)
- [the compound co-treated with POMC protein] results in increased lactate dehydrogenase activity, in Muscle, Skeletal (PMID 6274165)
- the compound results in increased malate dehydrogenase activity, in Adipose Tissue, Brown (PMID 6274165)
- [POMC protein co-treated with the compound] results in increased malate dehydrogenase activity, in Adipose Tissue, Brown (PMID 6274165)

Compound: Alprenolol (MeSH D000526)
